Genome-Wide Correlation of DNA Methylation and Gene Expression in Postmortem Brain Tissues of Opioid Use Disorder Patients
Genome-Wide Correlation of DNA Methylation and Gene Expression in Postmortem Brain Tissues of Opioid Use Disorder Patients. Andi Liu, et al. Int J Neuropsychopharmacol. 2021 Nov;24(11):879-891. PMC8598308, F5

Endocannabinoid neuronal synapse pathway enrichment analysis and predicted regulatory network of overlapping genes between co-methylation module turquoise and co-expression module blue. Highlighted regulatory paths were annotated by ingenuity pathway analysis (IPA).

Automatic matches of the figure's words to Homo sapiens gene names (unchecked): TRPV4, CNR1, MGLL, NAPEPLD, FAAH, DAGLA, ABHD6, RIMS1, GRM1, ITPR1
Automatic matches of the figure's words to Mus musculus gene names (unchecked): Trpv4, Cnr1, Mgll, Napepld, Faah, Dagla, Abhd6, Rims1, Grm1, Itpr1
